ACAN: innate immunity interactions
Curated in InnateDB. Organism: Homo sapiens.

- ACAN interacts with SOX9 (physical association; ACAN dna). chromatin immunoprecipitation assay, chondrocyte, articular cartilage, PMID 24111521